MNXR113949: (R)-2-hydroxyacid:quinone oxidoreductase

Reaction: Quinone (MNXM1776) + a (2R)-2-hydroxycarboxylate (MNXM729443) = a quinol (MNXM4100) + a 2-oxo acid
Not balanced or not checked.
Compounds:
- Quinone (MNXM1776; keggC:C15602)
- a (2R)-2-hydroxycarboxylate (MNXM729443; chebi:58314), C2H2O3*, charge -1, SMILES [*][C@@H](O)C(=O)[O-]
- a quinol (MNXM4100; metacycM:Reduced-Quinones), C6H2O2*4, charge 0, SMILES [*]C1=C([*])C(O)=C([*])C([*])=C1O
- a 2-oxo acid (named as in the source reaction)
EC numbers: 1.1.5.10 (D-2-hydroxyacid dehydrogenase (quinone))

The same reaction in each source database:
- KEGG R10625 ((R)-2-hydroxyacid:quinone oxidoreductase): (R)-2-Hydroxyacid + Quinone <=> 2-Oxo acid + Hydroquinone
